Organism: Candida albicans (strain SC5314 / ATCC MYA-2876) (Yeast)

Sub-pathway: myo-inositol from D-glucose 6-phosphate
Step 1 of 2: Inositol-3-phosphate synthase, gene INO1 (CAALFM_CR10100CA), UniProt P42800, EC 5.5.1.4
  D-glucose 6-phosphate = 1D-myo-inositol 3-phosphate [RHEA:10716]
  Cofactors: NAD(+)
  Location: Cytoplasm

Pathway: myo-inositol biosynthesis (polyol metabolism) in Candida albicans (strain SC5314 / ATCC MYA-2876) (Yeast).
